SEED subsystem: Staphylococcus aureus hypothetical repetitive gene loci

Functional roles, each with the reactions it catalyses.

Alcohol dehydrogenase (EC 1.1.1.1)
  rxn00543: NAD + Ethanol <=> NADH + H+ + Acetaldehyde
  rxn00763: NADH + H+ + D-Glyceraldehyde => NAD + Glycerol
Putative Dihydrolipoamide dehydrogenase (EC 1.8.1.4)
  rxn01241: NAD + Dihydrolipoamide <=> NADH + H+ + Lipoamide
Deoxyguanosinetriphosphate triphosphohydrolase (EC 3.1.5.1)
  rxn01352: H2O + dGTP <=> Deoxyguanosine + Triphosphate
Phosphomevalonate kinase (EC 2.7.4.2)
  rxn02322: ATP + H+ + 5-phosphomevalonate <=> ADP + 5-diphosphomevalonate
Diphosphomevalonate decarboxylase (EC 4.1.1.33)
  rxn00829: ATP + 5-diphosphomevalonate => ADP + Phosphate + CO2 + H+ + Isopentenyldiphosphate

Class: Clustering-based subsystems